Ortholog: membrane protein XagC
KEGG ortholog K20328
Symbol: xagC

[Pathways]
- Quorum sensing (map02024)

[References]
- Tao F et al. Quorum sensing modulation of a putative glycosyltransferase gene cluster essential for Xanthomonas campestris biofilm formation. Environ Microbiol 12:3159-70 (2010) doi:10.1111/j.1462-2920.2010.02288.x
